A KEGG organism pathway
Organism: Homo sapiens (human) (Eukaryotes > Animals > Mammals > Primates)

## Interactions and regulation
  Key: -> activation, -| inhibition, => induced expression, =| repressed expression, --- binding, -+- dissociation, ..> indirect effect, -/- lost interaction, ... state change.
  Saccharin sodium anhydrous/Acesulfame potassium (NF)/Cyclamate -> the complex of TAS1R3 + TAS1R2
  the complex of TAS1R3 + TAS1R2 -> GNB3/GNAT3/GNG13
  GNB3/GNAT3/GNG13 -> PLCB1 group (PLCB1, PLCB2, PLCB3, PLCB4); PDE1A/PDE1C/PDE1B
  PLCB1 group -> D-myo-Inositol 1,4,5-trisphosphate
  D-myo-Inositol 1,4,5-trisphosphate -> ITPR3
  Sucrose/D-Fructose/D-Glucose -> the complex of TAS1R3 + TAS1R2
  D-Phenylalanine/D-Alanine/D-Serine -> the complex of TAS1R3 + TAS1R2
  ADCY6/ADCY8/ADCY4 -> 3',5'-Cyclic AMP
  3',5'-Cyclic AMP -> PRKACA/PRKACB/PRKACG
  TAS1R2 --- TAS1R3
  Calcium cation -> TRPM5
  SCN2A/SCN3A/SCN9A -> CALHM1
  GMP -> GRM1/GRM4; the complex of TAS1R1 + TAS1R3
  the complex of TAS1R1 + TAS1R3 -> GNB3/GNAT3/GNG13
  IMP -> GRM1/GRM4; the complex of TAS1R1 + TAS1R3
  L-Glutamate -> GRM1/GRM4; the complex of TAS1R1 + TAS1R3
  TAS1R1 --- TAS1R3
  Acetylcholine -> CHRM3
  CHRM3 -> CALHM1 (indirect effect)
  ATP -> P2RX2; P2RX3; P2RY1; P2RY4
  Hydrochloric acid -> the complex of PKD2L1 + PKD1L3
  Citrate -> the complex of PKD2L1 + PKD1L3
  (S)-Malate -> the complex of PKD2L1 + PKD1L3
  PKD1L3 --- PKD2L1
  4-Aminobutanoate -> GABBR1/GABBR2; GABRA1 group (GABRA1, GABRA2, GABRA3, GABRA4, GABRA5, GABRA6)
  Serotonin -> HTR1A group (HTR1A, HTR1B, HTR1D, HTR1E, HTR1F)
  Serotonin -> HTR3C group (HTR3C, HTR3D, HTR3E, HTR3A, HTR3B) (binding/association)

## Genes
  HCN4 (10021): hyperpolarization activated cyclic nucleotide gated potassium channel 4 [K04957]
  ADCY6 (112): adenylate cyclase 6 [K08046; EC 4.6.1.1]
  CHRM3 (1131): cholinergic receptor muscarinic 3 [K04131]
  ADCY8 (114): adenylate cyclase 8 [K08048; EC 4.6.1.1]
  HTR3C (170572): 5-hydroxytryptamine receptor 3C [K04819]
  ADCY4 (196883): adenylate cyclase 4 [K08044; EC 4.6.1.1]
  HTR3D (200909): 5-hydroxytryptamine receptor 3D [K04819]
  P2RX2 (22953): purinergic receptor P2X 2 [K05216]
  PLCB1 (23236): phospholipase C beta 1 [K05858; EC 3.1.4.11]
  GABBR1 (2550): gamma-aminobutyric acid type B receptor subunit 1 [K04615]
  CALHM1 (255022): calcium homeostasis modulator 1 [K19738]
  GABRA1 (2554): gamma-aminobutyric acid type A receptor subunit alpha1 [K05175]
  GABRA2 (2555): gamma-aminobutyric acid type A receptor subunit alpha2 [K05175]
  GABRA3 (2556): gamma-aminobutyric acid type A receptor subunit alpha3 [K05175]
  GABRA4 (2557): gamma-aminobutyric acid type A receptor subunit alpha4 [K05175]
  GABRA5 (2558): gamma-aminobutyric acid type A receptor subunit alpha5 [K05175]
  GABRA6 (2559): gamma-aminobutyric acid type A receptor subunit alpha6 [K05175]
  TAS2R39 (259285): taste 2 receptor member 39 [K08474]
  TAS2R40 (259286): taste 2 receptor member 40 [K08474]
  TAS2R41 (259287): taste 2 receptor member 41 [K08474]
  TAS2R43 (259289): taste 2 receptor member 43 [K08474]
  TAS2R31 (259290): taste 2 receptor member 31 [K08474]
  TAS2R45 (259291): taste 2 receptor member 45 [K08474]
  TAS2R46 (259292): taste 2 receptor member 46 [K08474]
  TAS2R30 (259293): taste 2 receptor member 30 [K08474]
  TAS2R19 (259294): taste 2 receptor member 19 [K08474]
  TAS2R20 (259295): taste 2 receptor member 20 [K08474]
  TAS2R50 (259296): taste 2 receptor member 50 [K08474]
  GNB3 (2784): G protein subunit beta 3 [K07825]
  HTR3E (285242): 5-hydroxytryptamine receptor 3E [K04819]
  GRM1 (2911): glutamate metabotropic receptor 1 [K04603]
  GRM4 (2914): glutamate metabotropic receptor 4 [K04607]
  TRPM5 (29850): transient receptor potential cation channel subfamily M member 5 [K04980]
  HTR1A (3350): 5-hydroxytryptamine receptor 1A [K04153]
  HTR1B (3351): 5-hydroxytryptamine receptor 1B [K04153]
  HTR1D (3352): 5-hydroxytryptamine receptor 1D [K04153]
  HTR1E (3354): 5-hydroxytryptamine receptor 1E [K04153]
  HTR1F (3355): 5-hydroxytryptamine receptor 1F [K04153]
  HTR3A (3359): 5-hydroxytryptamine receptor 3A [K04819]
  TAS2R60 (338398): taste 2 receptor member 60 [K08474]
  PKD1L3 (342372): polycystin 1 like 3, transient receptor potential channel interacting [K04989]
  GNAT3 (346562): G protein subunit alpha transducin 3 [K19729]
  TAS2R42 (353164): taste 2 receptor member 42 [K08474]
  ITPR3 (3710): inositol 1,4,5-trisphosphate receptor type 3 [K04960]
  ASIC2 (40): acid sensing ion channel subunit 2 [K04828]
  P2RX3 (5024): purinergic receptor P2X 3 [K05217]
  P2RY1 (5028): purinergic receptor P2Y1 [K04270]
  P2RY4 (5030): pyrimidinergic receptor P2Y4 [K04271]
  TAS2R3 (50831): taste 2 receptor member 3 [K08474]
  TAS2R4 (50832): taste 2 receptor member 4 [K08474]
  TAS2R16 (50833): taste 2 receptor member 16 [K08474]
  TAS2R1 (50834): taste 2 receptor member 1 [K08474]
  TAS2R9 (50835): taste 2 receptor member 9 [K08474]
  TAS2R8 (50836): taste 2 receptor member 8 [K08474]
  TAS2R7 (50837): taste 2 receptor member 7 [K08474]
  TAS2R13 (50838): taste 2 receptor member 13 [K08474]
  TAS2R10 (50839): taste 2 receptor member 10 [K08474]
  TAS2R14 (50840): taste 2 receptor member 14 [K08474]
  PDE1A (5136): phosphodiesterase 1A [K13755; EC 3.1.4.17]
  PDE1C (5137): phosphodiesterase 1C [K13755; EC 3.1.4.17]
  PDE1B (5153): phosphodiesterase 1B [K13755; EC 3.1.4.17]
  GNG13 (51764): G protein subunit gamma 13 [K04547]
  PLCB2 (5330): phospholipase C beta 2 [K05858; EC 3.1.4.11]
  PLCB3 (5331): phospholipase C beta 3 [K05858; EC 3.1.4.11]
  PLCB4 (5332): phospholipase C beta 4 [K05858; EC 3.1.4.11]
  TAS2R5 (54429): taste 2 receptor member 5 [K08474]
  PRKACA (5566): protein kinase cAMP-activated catalytic subunit alpha [K04345; EC 2.7.11.11]
  PRKACB (5567): protein kinase cAMP-activated catalytic subunit beta [K04345; EC 2.7.11.11]
  PRKACG (5568): protein kinase cAMP-activated catalytic subunit gamma [K04345; EC 2.7.11.11]
  TAS2R38 (5726): taste 2 receptor member 38 [K08474]
  SCN2A (6326): sodium voltage-gated channel alpha subunit 2 [K04834]
  SCN3A (6328): sodium voltage-gated channel alpha subunit 3 [K04836]
  SCN9A (6335): sodium voltage-gated channel alpha subunit 9 [K04841]
  SCNN1A (6337): sodium channel epithelial 1 subunit alpha [K04824]
  SCNN1B (6338): sodium channel epithelial 1 subunit beta [K04825]
  SCNN1G (6340): sodium channel epithelial 1 subunit gamma [K04827]
  CACNA1A (773): calcium voltage-gated channel subunit alpha1 A [K04344]
  CACNA1C (775): calcium voltage-gated channel subunit alpha1 C [K04850]
  TAS1R2 (80834): taste 1 receptor member 2 [K04625]
  TAS1R1 (80835): taste 1 receptor member 1 [K04624]
  TAS1R3 (83756): taste 1 receptor member 3 [K04626]
  KCNK5 (8645): potassium two pore domain channel subfamily K member 5 [K04916]
  PKD2L1 (9033): polycystin 2 like 1, transient receptor potential cation channel [K04990]
  HTR3B (9177): 5-hydroxytryptamine receptor 3B [K04819]
  ENTPD2 (954): ectonucleoside triphosphate diphosphohydrolase 2 [K01509; EC 3.6.1.-]
  GABBR2 (9568): gamma-aminobutyric acid type B receptor subunit 2 [K04615]

## Compounds on the reference map, across all species
ATP; ADP; AMP; L-Glutamate; D-Glucose; Calcium cation; H+; Sucrose; D-Fructose; IMP; D-Alanine; GMP; (S)-Malate; Citrate; Maltose; Potassium cation; 4-Aminobutanoate; L-Noradrenaline; 3',5'-Cyclic AMP; D-Serine; Serotonin; D-myo-Inositol 1,4,5-trisphosphate; Hydrochloric acid; Sodium cation; Salicin; Acetylcholine; D-Phenylalanine; Quinine; Aspartame; Saccharin; Saccharin sodium anhydrous; Cyclamate

This pathway is Taste transduction - Homo sapiens (human).
KEGG pathway hsa04742
Class: Organismal Systems > Sensory system

Five basic tastes are recognized by humans and most other animals - bitter, sweet, sour, salty and umami. In vertebrates, taste stimuli are detected by taste receptor cells (TRCs). At least three distinct cell types are found in mammalian taste buds : type I cells, type II cells, and type III cells. Type I cells express epithelial sodium channel (ENaC) and are considered to be the major mediator of perception of low salt. In type II cells, transduction of bitter, sweet and umami is mediated by a canonical PLC-beta/IP3-signaling cascade, which culminates in the opening of the TRPM5 ion channel. This produces a depolarization that may allow CALMH1 channels to open and release ATP, which serves as a neurotransmitter to activate closely associated nerve afferents expressing P2X2, P2X3 receptors and adjacent type III cells expressing P2Y4 receptors. Type II taste cells also secrete acetylcholine (ACh) that appears to stimulate muscarinic receptors, specifically M3, on the same or neighboring Type II cells. This muscarinic feedback augments taste-evoked release of ATP. In type III cells, sour taste is initiated when protons enter through apically located proton-selective ion channels: polycystic kidney disease 2-like 1 protein (PKD2L1) and polycystic kidney disease 1-like 3 protein (PKD1L3) channels. Weak acids may also activate sour cells by penetrating the cell membrane and leading to closure of resting K+ channels and membrane depolarization. Further, voltage-gated Ca2+ channels are activated and release vesicular serotonin (5-HT), norepinephrine (NE) and gamma-aminobutyric acid (GABA). 5-HT and GABA provide negative paracrine feedback onto receptor cells by activating 5-HT1A and GABAA, GABAB receptors, respectively. 5-HT also functions as a transmitter between presynaptic cells and the sensory afferent.

## Drugs
  Aspartame (NF/INN); Acesulfame potassium (NF); Aspartame acesulfame (NF)

## Related pathways
  Calcium signaling pathway

## References
  Liman ER et al. Peripheral coding of taste. Neuron 81:984-1000 (2014) doi:10.1016/j.neuron.2014.02.022
  Kinnamon SC and Finger TE. A taste for ATP: neurotransmission in taste buds. Front Cell Neurosci 7:264 (2013) doi:10.3389/fncel.2013.00264
  Roper SD. Taste buds as peripheral chemosensory processors. Semin Cell Dev Biol 24:71-9 (2013) doi:10.1016/j.semcdb.2012.12.002
  Kinnamon SC. Taste receptor signalling - from tongues to lungs. Acta Physiol (Oxf) 204:158-68 (2012) doi:10.1111/j.1748-1716.2011.02308.x
  Kinnamon SC. Neurosensory transmission without a synapse: new perspectives on taste signaling. BMC Biol 11:42 (2013) doi:10.1186/1741-7007-11-42
  Chaudhari N and Roper SD. The cell biology of taste. J Cell Biol 190:285-96 (2010) doi:10.1083/jcb.201003144
  Vandenbeuch A and Kinnamon SC. Why do taste cells generate action potentials? J Biol 8:42 (2009) doi:10.1186/jbiol138
  Chandrashekar J et al. The receptors and cells for mammalian taste. Nature 444:288-94 (2006) doi:10.1038/nature05401
  Vandenbeuch A et al. Role of the ectonucleotidase NTPDase2 in taste bud function. Proc Natl Acad Sci U S A 110:14789-94 (2013) doi:10.1073/pnas.1309468110
  Taruno A et al. CALHM1 ion channel mediates purinergic neurotransmission of sweet, bitter and umami tastes. Nature 495:223-6 (2013) doi:10.1038/nature11906
  Gao N et al. Voltage-gated sodium channels in taste bud cells. BMC Neurosci 10:20 (2009) doi:10.1186/1471-2202-10-20
  Zheng W et al. A novel PKD2L1 C-terminal domain critical for trimerization and channel function. Sci Rep 5:9460 (2015) doi:10.1038/srep09460
  Shimada S et al. Acid-sensing ion channels in taste buds. Arch Histol Cytol 69:227-31 (2006) doi:10.1679/aohc.69.227
  Dando R and Roper SD. Acetylcholine is released from taste cells, enhancing taste signalling. J Physiol 590:3009-17 (2012) doi:10.1113/jphysiol.2012.232009
  Kaya N et al. A paracrine signaling role for serotonin in rat taste buds: expression and localization of serotonin receptor subtypes. Am J Physiol Regul Integr Comp Physiol 286:R649-58 (2004) doi:10.1152/ajpregu.00572.2003
